Kinase or kinase group: Brk (protein tyrosine kinase 6)
Species: Homo sapiens
Database: Phospho.ELM

Substrates and sites (2):
- PXN (paxillin): Y31 RPVFLSEETPYSYPTGNHTYQ; Y118 CSRVGEEEHVYSFPNKQKSAE; PMID 15572663
- PTK6 (protein tyrosine kinase 6): Y342 GLARLIKEDVYLSHDHNIPYK; Y447 LRERLSSFTSYENPT; PMID 12121988
